Metabolic pathway of protopanaxatriol ginsenosides from ginseng by intestinal microbiota
Bioactivity Enhancement of Herbal Supplements by Intestinal Microbiota Focusing on the Ginsenosides. Huai-You Wang, et al. Am J Chin Med. ;39(6):1103-1115. PMC3349338, F2

Metabolic pathway of protopanaxatriol ginsenosides from ginseng by intestinal microbiota. “→” denotes major pathways; “⇢” denotes additional pathways.

Candidate Mus musculus genes, from OCR of the figure and alias matching: oh, rh, H20
